TREM2 signaling pathway
TREM2+ macrophages: a key role in disease development. Xinxin Wang, et al. Front Immunol. 2025;16(NA). PMC12000036, F1

The TREM2 signaling pathway. (A) TREM2 consists of an extracellular domain containing a V-type immunoglobulin-like domain, a transmembrane region, and a short cytoplasmic domain lacking intrinsic signaling motifs. TREM2 functions by forming a heterodimeric complex with the adaptor proteins DAP10 or DAP12. Upon ligand binding, the immunoreceptor tyrosine-based activation motif (ITAM) within DAP12 undergoes tyrosine phosphorylation, which recruits and activates the tyrosine kinase Syk. This subsequently initiates a cascade of downstream signaling events, including the activation of the PI3K/AKT-mTOR pathway, actin remodeling, Ca2+ mobilization, and the activation of the NF-κB and MAPK signaling pathways. (B) The ITAM motif of DAP12 can also interact with the inhibitory proteins SHIP1, which mediates the degradation of PIP3 to PIP2, thereby attenuating TREM2 signaling. Additionally, CD33 can recruit phosphatases SHP1 or SHP2 to inhibit Syk phosphorylation, providing a cross-regulatory mechanism to suppress TREM2 signaling. (C) Furthermore, TREM2 signaling is modulated by proteolytic processing. The extracellular domain of TREM2 is cleaved by ADAM10/17, releasing soluble TREM2 (sTREM2), while the intracellular domain (ICD) of TREM2 is cleaved by γ-secretase, generating TREM2 ICD. Both processes contribute to the downregulation of TREM2 signaling activity. Image created with BioRender.com

Candidate Homo sapiens genes, from OCR of the figure and alias matching: MTOR, TREM2, SRC, DOK3, CD33, ADAM10, ADAM17, SYK, PLCG2
